Diuron
Mus musculus, Comparative Toxicogenomics Database, MeSH D004237

Diuron results in increased expression of mRNA:
- Cyp11a1, Cyp17a1, Pdgfra, Thbs2 (PMID 37949197)
- Cyp1a1 (PMID 16788953)

Diuron results in decreased expression of mRNA:
- Hsd17b3, Ptgds, Sult1e1, Vcam1 (PMID 37949197)

Diuron results in increased expression of protein:
- Cyp11a1 (PMID 37949197)

Interactions in context:
- Diuron binds to and results in increased activity of AHR protein (PMID 16788953, 18835618)
- Diuron binds to and results in increased activity of NR1I2 protein (PMID 33049310)
- Diuron binds to and results in increased activity of PPARG protein (PMID 33049310)

Effects on cell and tissue processes:
- Diuron affects Leydig cell differentiation, in Fetus, Testis, Cells, Cultured (PMID 37949197)
